GPR68
Class: G protein-coupled receptor
Family: Class A Orphans with emerging pharmacology
Genes: human GPR68; mouse Gpr68; rat Gpr68

Ligands:
1. Approved drug: lorazepam (allosteric modulator, positive; human; lorazepam characterised as a non-selective GPR68 positive allosteric modulator for the agonist proton in cAMP production; PMID 26550826)
2. CARTPT (76-96) [CARTPT] (agonist; pEC50 6.0; human; PMID 31675498)
3. OSTN (115-133) (agonist; pEC50 6.4; human; PMID 31675498)
4. Pomc (141-162) (agonist; pEC50 5.9; human; PMID 31675498)
5. MS48107 (allosteric modulator, positive; pKB 5.8; human; PMID 31298539)
6. ogerin (allosteric modulator, positive; pKB 5.0; human; PMID 26550826)